Relations of Homo sapiens nucleoside 5'-diphosphate(3-) in HumanCyc, through Pathway Commons
Pathway Commons derived these pairs by rule from the database's reactions. Any PMIDs belong to those reactions, and may not test the pair.

nucleoside 5'-diphosphate(3-) is produced from adenosine 5'-monophosphate(2-).
nucleoside 5'-diphosphate(3-) is used to produce mononucleotide; nucleoside 5'-triphoshate.